Organism: Homo sapiens

Complexes listed under this subunit:
- [this subunit] x2 [PDB; PDB:3hk0, PDB:1nrv]

Subunit: GRB10